# Linaprazan glurate (USAN/INN)
KEGG drug D13197

Properties
  Formula: C26H32N4O5
  Exact mass: 480.2373
  Mol weight: 480.56

Efficacy
  Proton pump inhibitor

Targets
  ATP4

Pathways of the targets
  Collecting duct acid secretion (hsa04966)
  Gastric acid secretion (hsa04971)

Class
  Gastrointestinal agent
  DG01975  Agents for peptic ulcer
  DG01646  Proton pump inhibitor (PPI)

Classification
  Drug groups > Gastrointestinal agent > DG01975  Agents for peptic ulcer > DG01646  Proton pump inhibitor (PPI) > DG03371  Linaprazan
  Target-based classification of drugs > Enzymes > Hydrolases (EC3) > ATPase > ATP4

Comment
  Treatment of gastroesophageal reflux disease
  Chemical structure group: DG03371

Cross-references
  CAS: 1228559-81-6
  PubChem: 520621158
